Gene Expression Profiling Reveals Large Regulatory Switches between Succeeding Stipe Stages in Volvariella volvacea
Gene Expression Profiling Reveals Large Regulatory Switches between Succeeding Stipe Stages in Volvariella volvacea . Yongxin Tao, et al. PLoS One. 2014;9(5):e97789. PMC4035324, F4

(A) DEGs between BU and EG, associated to the KEGG cell cycle pathway in the KEGG database. All except one gene are up-regulated. Up-regulated genes are boxed red, down-regulated genes are boxed green. Asterisks indicate genes for which DGE data was verified by relative Q-PCR (). (B) DEGs between EG and EL, associated to the KEGG cell cycle pathway in the KEGG database. All except one gene are down-regulated. Up-regulated genes are boxed red, down-regulated genes are boxed green. Asterisks indicate genes for which DGE data was verified by relative Q-PCR ().
